Complex: Apoptosome
Organism: Homo sapiens
Complex Portal accession: CPX-3762
Also called: Apaf-1 apoptosome; Apaf-1-caspase-9 complex; Holo-apoptosome
Assembly: Hetero-22-mer

A protease complex that cleaves loops in pro-Caspase-3 (P42574) and pro-Caspase-7 (P55210) in an ATP-dependent manner to create active caspases (CPX-970 and CPX-2862) that execute the death program. Its formation is triggered by the release of Cytochrome c (P99999) from the mitochondria in response to intrinsic cell death stimuli. When released, Cytochrome c binds to APAF1 in a 1:1 stoichiometry to trigger nucleotide exchange and stepwise assembly of a heptameric structure. Pro-Caspase-9 is then recruited to form a multimeric Apaf1-Cytochrome c - pro-Caspase-9 complex. Once recruited, pro-Caspase-9 undergoes auto-cleavage resulting in two subunits: p35 and a p10. This step leads to the formation of a proteolytically active Apoptosome.

Properties: The functional oligomerized apoptosome is a wheel-like structure that consists of a heptameric arrangement of APAF1 molecules. APAF1 consists of three fundamental units: a sensor for an apoptotic stimulus (WD40 repeats), an oligomerization unit (NB-ARC) and a caspase-recruitment domain (CARD). The formation of the apoptosome is dependent on cytochrome c and the nucleotide triphosphates ATP. TheWD40 domain of APAF1 interacts with cytochrome c. The NB-ARC region of APAF1 provides the scaffold of the oligomer, whereas the CARD domains are arranged in a ring-like manner (CARD disk) near the centre of the assembly, generating a platform competent of binding and activating Procaspase-9. The CARD disk in the fully active apoptosome is an arrangement with a final 4:3 or 4:4 APAF1-CARD/caspase-9-CARD complex.

Gene Ontology: ATP binding (GO:0005524); apoptosome (GO:0043293); cysteine-type endopeptidase activity (GO:0004197); intrinsic apoptotic signaling pathway (GO:0097193)

Components:
- iron atom (CHEBI:18248), 7 copies
- heme (CHEBI:30413), 7 copies
- APAF1 (Apoptotic protease-activating factor 1, UniProt O14727), 7 copies
- CASP9 (Caspase-9, UniProt P55211), 4 copies
- CASP9 processed chain (Caspase-9, UniProt P55211-PRO_0000004643), 4 copies
- CYCS (Cytochrome c, UniProt P99999), 7 copies

Comment: A mixed-species (human and bovin) crystal of the Apoptosome has been described in pdb entry 5juy (PMID: 27697150).
EC: 3.4.22.62
Reactome: R-HSA-114258
PDB structures: 5wvc, 3ygs, 4rhw
ChEMBL targets: CHEMBL3885517
Evidence: physical interaction evidence used in manual assertion (ECO:0000353); intact:EBI-516795
References: PMID 28111022, PMID 11406413, PMID 14744432, PMID 27697150, PMID 17377525